Reaction: NADH (MNXM10) [side 1] + 2 an oxidized ferredoxin [iron-sulfur] cluster (MNXM178) [side 1] + 2 Na(+) (MNXM27) [side 2] = 2 a reduced ferredoxin [iron-sulfur] cluster (MNXM169) [side 1] + H(+) (MNXM1) [side 1] + 2 Na(+) (MNXM27) [side 1] + NAD(+) (MNXM8) [side 1]
Mass and charge balanced. Transport between compartments.
Compounds:
- NADH (MNXM10; chebi:57945), C21H27N7O14P2, charge -2, SMILES NC(=O)C1=CN([C@@H]2O[C@H](COP(=O)([O-])OP(=O)([O-])OC[C@H]3O[C@@H](N4C=NC5=C4N=CN=C5N)[C@H](O)[C@@H]3O)[C@@H](O)[C@H]2O)C=CC1
- an oxidized ferredoxin [iron-sulfur] cluster (MNXM178; metacycM:Oxidized-ferredoxins), Fe2S2*8, charge 2, SMILES [*][*][Fe+3]1([*][*])[S-2][Fe+3]([*][*])([*][*])[S-2]1
- Na(+) (MNXM27; chebi:29101), Na, charge 1, SMILES [Na+]
- a reduced ferredoxin [iron-sulfur] cluster (MNXM169; metacycM:Reduced-ferredoxins), Fe2S2*8, charge 1, SMILES [*][*][Fe+2]1([*][*])[S-2][Fe+3]([*][*])([*][*])[S-2]1
- H(+) (MNXM1; mnx:PROTON), H, charge 1, SMILES [H+]
- NAD(+) (MNXM8; chebi:57540), C21H26N7O14P2, charge -1, SMILES NC(=O)C1=CC=C[N+]([C@@H]2O[C@H](COP(=O)([O-])OP(=O)([O-])OC[C@H]3O[C@@H](N4C=NC5=C4N=CN=C5N)[C@H](O)[C@@H]3O)[C@@H](O)[C@H]2O)=C1

The same reaction in each source database:
- MetaCyc: 2 a reduced ferredoxin [iron-sulfur] cluster [inside] + NAD+ [inside] + H+ [inside] + 2 Na+ [inside] => 2 an oxidized ferredoxin [iron-sulfur] cluster [inside] + NADH [inside] + 2 Na+ [outside]

Names: ferredoxin--NAD(+) oxidoreductase (Na(+)-transporting)
EC numbers: 7.2.1.2 (ferredoxin--NAD(+) oxidoreductase (Na(+)-transporting))
Source identifiers: MetaCyc TRANS-RXN-276
MetaNetX MNXR123964
